Pathway: riboflavin biosynthesis
Organism: Candida albicans (strain SC5314 / ATCC MYA-2876) (Yeast)

Class: Cofactor biosynthesis

Sub-pathway: 2-hydroxy-3-oxobutyl phosphate from D-ribulose 5-phosphate
Step 1 of 1: 3,4-dihydroxy-2-butanone 4-phosphate synthase, gene RIB3 (CAALFM_C112360CA), UniProt Q5A3V6, EC 4.1.99.12
  D-ribulose 5-phosphate => (2S)-2-hydroxy-3-oxobutyl phosphate + formate + H(+) [RHEA:18457] PMID:15328619
  Cofactors: Mg(2+), Mn(2+)
  Evidence for the pathway: curator inference (PMID:15328619)
